Calcitonin gene-related peptide type 1 receptor (gene CALCRL, UniProt Q16602, HMDBP13628); also called CGRP type 1 receptor, Calcitonin receptor-like receptor

Organism: Homo sapiens
Specific function: Receptor for calcitonin-gene-related peptide (CGRP) together with RAMP1 and receptor for adrenomedullin together with RAMP3 (By similarity). Receptor for adrenomedullin together with RAMP2 (PubMed:22102369, PubMed:30115739). The activity of this receptor is mediated by G proteins which activate adenylyl cyclase (PubMed:22102369, PubMed:30115739).
Domains: 7tm_2 (PF00002), HRM (PF02793)

Pathways
Neuroactive ligand-receptor interaction (map04080); Vascular smooth muscle contraction (map04270)

Associated metabolites
Adrenomedullin

Gene Ontology
Biological process: adrenomedullin receptor signaling pathway; G-protein coupled receptor signaling pathway; protein transport; calcium ion transport; negative regulation of inflammatory response to antigenic stimulus; positive regulation of smooth muscle cell proliferation; cell surface receptor signaling pathway; angiogenesis; heart development; adenylate cyclase-activating G-protein coupled receptor signaling pathway; receptor internalization; calcitonin gene-related peptide receptor signaling pathway; adenylate cyclase-modulating G protein-coupled receptor signaling pathway; G protein-coupled receptor signaling pathway, coupled to cyclic nucleotide second messenger; cellular response to sucrose stimulus; negative regulation of smooth muscle contraction
Cellular component: cytoplasm; CGRP receptor complex; adrenomedullin receptor complex; endoplasmic reticulum; plasma membrane; lysosome; endosome; integral to plasma membrane
Molecular function: calcitonin gene-related peptide receptor activity; calcitonin receptor activity; adrenomedullin receptor activity; adrenomedullin binding; G-protein coupled peptide receptor activity; G protein-coupled receptor activity

References
PMID 14702039, PMID 15815621, PMID 15340161, PMID 8626685, PMID 7818539, PMID 30115739, PMID 22102369, PMID 20826335